Glycolysis in Anoxybacillus flavithermus (strain DSM 21510 / WK1)

Class: Carbohydrate degradation

Sub-pathway: D-glyceraldehyde 3-phosphate and glycerone phosphate from D-glucose
Step 3 of 4: ATP-dependent 6-phosphofructokinase, gene pfkA (Aflv_0499), UniProt B7GGT1, EC 2.7.1.11
  beta-D-fructose 6-phosphate + ATP = beta-D-fructose 1,6-bisphosphate + ADP + H(+) [RHEA:16109]
  Cofactors: Mg(2+)
  Regulation: Allosterically activated by ADP and other diphosphonucleosides, and allosterically inhibited by phosphoenolpyruvate.
  Location: Cytoplasm
  Evidence for the pathway: by sequence model

Sub-pathway: D-glyceraldehyde 3-phosphate from glycerone phosphate
Step 1 of 1: Triosephosphate isomerase, gene tpiA (Aflv_2516), UniProt B7GL26, EC 5.3.1.1
  D-glyceraldehyde 3-phosphate = dihydroxyacetone phosphate [RHEA:18585]
  Location: Cytoplasm
  Function: Involved in the gluconeogenesis. Catalyzes stereospecifically the conversion of dihydroxyacetone phosphate (DHAP) to D-glyceraldehyde-3-phosphate (G3P).
  Evidence for the pathway: by sequence model

Sub-pathway: pyruvate from D-glyceraldehyde 3-phosphate
Step 2 of 5: Phosphoglycerate kinase, gene pgk (Aflv_2517), UniProt B7GL27, EC 2.7.2.3
  (2R)-3-phosphoglycerate + ATP = (2R)-3-phospho-glyceroyl phosphate + ADP [RHEA:14801]
  Location: Cytoplasm
  Evidence for the pathway: by sequence model
